Type: synthetic organic

Targets:
- AMP kinase (activator, activation; pEC50 6.9; rat; PMID 17855357)
- AMP kinase (activator, activation; pEC50 6.0; human; PMID 16753576)
- AMP kinase (activator, activation; pEC50 6.2; rat; PMID 16753576)
- K2P9.1 [KCNK9] (inhibitor, inhibition; pIC50 3.5; human; effective at 300 μM; PMID 39362502)

Ligand: A-769662